Cdh1: innate immunity interactions
Curated in InnateDB. Organism: Mus musculus.

- CTNNB1 physically interacts with Cdh1 (physical interaction). gst pull down, keratinocyte, PMID 10477752
- CTNND1 physically interacts with Cdh1 (physical interaction). coimmunoprecipitation, kidney cell line, PMID 11836526
- Cbll1 physically interacts with Cdh1 (physical interaction; Cdh1 dna). two hybrid, PMID 11836526; anti tag coimmunoprecipitation, kidney cell line, PMID 11836526; unspecified method, PMID 11836526
- Cdh1 interacts with Ctnnb1 (physical association). pull down, epithelial cell, mammary epithelial cell line, PMID 10085258; affinity chromatography technology, PMID 15057752; affinity chromatography technology, PMID 12695331; affinity chromatography technology, PMID 16368433; affinity chromatography technology, PMID 11953314; anti bait coimmunoprecipitation, PMID 21730140
- Cdh1 interacts with Skp2 (physical association). anti bait coimmunoprecipitation, vascular associated smooth muscle cell, aorta, PMID 24115035; affinity chromatography technology, PMID 24115035
- Cdh1 interacts with Snai1 (transcriptional regulation; Cdh1 dna). one hybrid, PMID 10655586
- Cdh1 physically interacts with Lef1 (physical interaction; Cdh1 dna). chromatin immunoprecipitation assays, epithelial cell, palate, PMID 17452626
- Cdh1 physically interacts with Tjp1 (physical interaction; Cdh1 dna). anti tag coimmunoprecipitation, fibroblast, connective tissue, PMID 9214391
- Cleavage reaction involving Adam10 and Cdh1 (cleavage; Adam10 as enzyme, Cdh1 as enzyme target; Cdh1 dna). protease assay, PMID 15958533
- Complex of 3 interactors (physical interaction). gst pull down, PMID 16325582; coimmunoprecipitation, fibroblast, connective tissue, PMID 10473551
- Ctnnb1 physically interacts with Cdh1 (physical interaction). isothermal titration calorimetry, PMID 16293619; surface plasmon resonance, PMID 16293619; x-ray crystallography, PMID 11348595; coimmunoprecipitation, keratinocyte, PMID 10477752; x-ray crystallography, PMID 9298899; two hybrid, PMID 12874278; coimmunoprecipitation, PMID 15897873
- Ctnnd1 physically interacts with Cdh1 (physical interaction). coimmunoprecipitation, fibroblast, connective tissue, PMID 15857834
- JUP physically interacts with Cdh1 (physical interaction; Cdh1 dna). far western blotting, PMID 8749329
- Smad2 physically interacts with Cdh1 (physical interaction; Cdh1 dna). chromatin immunoprecipitation assays, epithelial cell, palate, PMID 17452626
- Smad4 physically interacts with Cdh1 (physical interaction; Cdh1 dna). chromatin immunoprecipitation assays, epithelial cell, palate, PMID 17452626
- Snai2 physically interacts with Cdh1 (physical interaction; Cdh1 dna). electrophoretic mobility supershift assay, PMID 12508111
- Tcf3 physically interacts with Cdh1 (physical interaction; Cdh1 dna). electrophoretic mobility supershift assay, PMID 12508111; one hybrid, PMID 11309385; electrophoretic mobility supershift assay, PMID 11309385
- Tfe3 physically interacts with Cdh1 (physical interaction; Cdh1 dna). chromatin immunoprecipitation assays, fibroblast, PMID 15994295
- Tfeb physically interacts with Cdh1 (physical interaction; Cdh1 dna). chromatin immunoprecipitation assays, fibroblast, PMID 15994295
- Zeb1 physically interacts with Cdh1 (physical interaction; Cdh1 dna). chromatin immunoprecipitation assays, epithelial cell, mammary epithelium, PMID 15674322